Organism: Escherichia coli O17:K52:H18 (strain UMN026 / ExPEC)

Member: Cytochrome c-552, gene nrfA (ECUMN_4606), UniProt B7NG13, EC 1.7.2.2
  6 Fe(III)-[cytochrome c] + NH4(+) + 2 H2O = 6 Fe(II)-[cytochrome c] + nitrite + 8 H(+) [RHEA:13089]
  Cofactors: Ca(2+), heme c
  Location: Periplasm
  Evidence for the pathway: by sequence model

Pathway: nitrate reduction (assimilation) (nitrogen metabolism) in Escherichia coli O17:K52:H18 (strain UMN026 / ExPEC).
